BLMH: innate immunity interactions
Curated in InnateDB. Organism: Homo sapiens.

BLMH cleaves CAPN1 deiminated FLG (cleavage reaction; BLMH as enzyme, CAPN1 as enzyme, FLG as enzyme target). cleavage assay, PMID 19286660